Organism: Leptospira interrogans serogroup Icterohaemorrhagiae serovar Lai (strain 56601)

Sub-pathway: chorismate from D-erythrose 4-phosphate and phosphoenolpyruvate
Step 2 of 7: 3-dehydroquinate synthase, gene aroB (LB_086), UniProt Q8EXX1, EC 4.2.3.4
  7-phospho-2-dehydro-3-deoxy-D-arabino-heptonate = 3-dehydroquinate + phosphate [RHEA:21968]
  Cofactors: NAD(+), Co(2+), Zn(2+)
  Location: Cytoplasm
  Evidence for the pathway: by sequence model
Step 4 of 7: Shikimate dehydrogenase (NADP(+)), gene aroE (LA_0638), UniProt Q8F8C0, EC 1.1.1.25
  shikimate + NADP(+) = 3-dehydroshikimate + NADPH + H(+) [RHEA:17737]
  Evidence for the pathway: by sequence model
Step 6 of 7: 3-phosphoshikimate 1-carboxyvinyltransferase, gene aroA (LA_1258), UniProt Q8F6P5, EC 2.5.1.19
  3-phosphoshikimate + phosphoenolpyruvate => 5-O-(1-carboxyvinyl)-3-phosphoshikimate + phosphate [RHEA:21256]
  Location: Cytoplasm
  Evidence for the pathway: by sequence model
Step 7 of 7: Chorismate synthase, gene aroC (LA_0157), UniProt Q8F9N4, EC 4.2.3.5
  5-O-(1-carboxyvinyl)-3-phosphoshikimate = chorismate + phosphate [RHEA:21020]
  Cofactors: FMNH2
  Function: Catalyzes the anti-1,4-elimination of the C-3 phosphate and the C-6 proR hydrogen from 5-enolpyruvylshikimate-3-phosphate (EPSP) to yield chorismate, which is the branch point compound that serves as the starting substrate for the three terminal pathways of aromatic amino acid biosynthesis. This reaction introduces a second double bond into the aromatic ring system.
  Evidence for the pathway: by sequence model

Pathway: chorismate biosynthesis (metabolic intermediate biosynthesis) in Leptospira interrogans serogroup Icterohaemorrhagiae serovar Lai (strain 56601).
